SSR3 (signal sequence receptor, gamma (translocon-associated protein gamma))
Signalling relations curated in SPIKE. Organism: Homo sapiens.

- Upstream: MYC activates (+) SSR3 by transcription regulation. MYC putative target genes [Zeller 2006, PMID 17093053]
- Interacts with: WRAP73 (Y2H) [PMID 17145710]; PINX1 (IP) [PMID 17353931]; PHLDA3 (Y2H) [PMID 17145710, 17353931]; PTP4A3 (Y2H) [PMID 17145710, 17353931]; GSTK1 (Y2H) [PMID 17145710, 17353931]; RAB5IF (Y2H) [PMID 17145710, 17353931]; BRF2 (Y2H) [PMID 17145710, 17353931]; TCEAL1 (IP) [PMID 17353931]; KIAA1549L (Y2H) [PMID 14667819]; PRRC2A (IP) [PMID 14667819, 16713569]